amino acid--[acyl-carrier-protein] ligase
Rhea reaction RHEA:52660

Enzyme classification: EC 6.2.1.n2, amino acid--[acyl-carrier-protein] ligase
Equation: an L-alpha-amino acid + holo-[ACP] + ATP = an L-alpha-aminoacyl-[ACP] + AMP + diphosphate
Left side:
- an L-alpha-amino acid [L-α-amino acid zwitterion]: CHEBI:59869; formula C2H4NO2R, charge 0; SMILES *[C@H]([NH3+])C(=O)[O-]
- holo-[ACP]: GENERIC:9685; reactive part O-(pantetheine-4'-phosphoryl)-L-serine residue (CHEBI:64479)
- ATP [ATP(4−)]: CHEBI:30616; formula C10H12N5O13P3, charge -4; SMILES Nc1ncnc2c1ncn2[C@@H]1O[C@H](COP(=O)([O-])OP(=O)([O-])OP(=O)([O-])[O-])[C@@H](O)[C@H]1O
Right side:
- an L-alpha-aminoacyl-[ACP]: GENERIC:13877; reactive part O-[S-L-alpha-aminoacyl-pantetheine-4'-phosphoryl]serine residue (CHEBI:138175)
- AMP [adenosine 5'-monophosphate(2−)]: CHEBI:456215; formula C10H12N5O7P, charge -2; SMILES Nc1ncnc2c1ncn2[C@@H]1O[C@H](COP(=O)([O-])[O-])[C@@H](O)[C@H]1O
- diphosphate [diphosphate(3−)]: CHEBI:33019; formula HO7P2, charge -3; SMILES O=P([O-])([O-])OP(=O)([O-])O
Reaction SMILES (left to right): *[C@H]([NH3+])C(=O)[O-].*N[C@@H](COP(=O)([O-])OCC(C)(C)[C@@H](O)C(=O)NCCC(=O)NCCS)C(*)=O.NC1=NC=NC2=C1N=CN2[C@@H]1O[C@H](COP(=O)([O-])OP(=O)([O-])OP(=O)([O-])[O-])[C@@H](O)[C@H]1O>>*N[C@@H](COP(=O)([O-])OCC(C)(C)[C@@H](O)C(=O)NCCC(=O)NCCSC(=O)[C@H](*)[NH3+])C(*)=O.NC1=NC=NC2=C1N=CN2[C@@H]1O[C@H](COP(=O)([O-])[O-])[C@@H](O)[C@H]1O.O=P([O-])([O-])OP(=O)([O-])O
Status: approved, chemically balanced.

Enzymes curated in Swiss-Prot (3 proteins, 2 organisms):
- Agrobacterium fabrum (strain C58 / ATCC 33970) (Agrobacterium tumefaciens (strain C58)): Atu2573, Amino acid--[acyl-carrier-protein] ligase (Q7CWR3; experimental; PMID:20663952)
- Bradyrhizobium diazoefficiens (strain JCM 10833 / BCRC 13528 / IAM 13628 / NBRC 14792 / USDA 110): bll6282, Amino acid--[acyl-carrier-protein] ligase 2 (Q89GR3; experimental; PMID:20663952); bll0957, Amino acid--[acyl-carrier-protein] ligase 1 (Q89VT8; experimental; PMID:20663952)

Literature: PMID:20663952
